Transcription factor: E4F1 (E4F transcription factor 1)
Species: Homo sapiens
Database: HTRIdb
Content: experimentally verified transcription factor binding to human genes, grouped by technique and paper

Electrophoretic Mobility Shift Assay, PMID 15805267 (1):
- CCNA2 (cyclin A2)
